Organism: Bacillus cereus (strain Q1)

Member: D-alanine--D-alanyl carrier protein ligase, gene dltA (BCQ_1445), UniProt B9IUW2, EC 6.2.1.54
  holo-[D-alanyl-carrier protein] + D-alanine + ATP = D-alanyl-[D-alanyl-carrier protein] + AMP + diphosphate [RHEA:55132]
  Location: Cytoplasm
  Evidence for the pathway: by sequence model
Member: D-alanyl carrier protein, gene dltC (BCQ_1443), UniProt B9IUW0
  Location: Cytoplasm
  Function: Carrier protein involved in the D-alanylation of lipoteichoic acid (LTA). The loading of thioester-linked D-alanine onto DltC is catalyzed by D-alanine--D-alanyl carrier protein ligase DltA. The DltC-carried D-alanyl group is further transferred to cell membrane phosphatidylglycerol (PG) by forming an ester bond, probably catalyzed by DltD. D-alanylation of LTA plays an important role in modulating the properties of the cell wall in Gram-positive bacteria, influencing the net charge of the cell wall.
  Evidence for the pathway: by sequence model

Pathway: lipoteichoic acid biosynthesis (cell wall biogenesis) in Bacillus cereus (strain Q1).
